Possible Homo sapiens genes, matched automatically to the figure's text: SYVN1, ATF6, WFS1

Caption: WFS1 is a key element of the ER stress activated signalling cascade, called the unfolded protein response (UPR). WFS1 regulates ATF6 protein through the ubiquitin-proteasone pathway, stabilizing and enhancing the function of its E3 ligase, HRD1 and acts as a negative regulator of this pathway. The E3 ubiquitin ligase HRD1 is found in the endoplasmic reticulum membrane and is involved in endoplasmic reticulum-associated degradation. In response to ER stress, the cleaved form of ATF6 translocates to the nucleus. The non-cleaved form of ATF6 is degraded by the ubiquitin-proteasome pathway to prevent the hyperactivation of the UPR.
Paper: Congenital central diabetes insipidus and optic atrophy in a Wolfram newborn: is there a role for WFS1 gene in neurodevelopment?. Stefano Ghirardello, et al. Ital J Pediatr. 2014;40:76. PMC4422421, F1
Pathway figure: WFS1 is a key element of the ER stress activated signalling cascade, called the unfolded protein response (UPR)
